pabpc1l (ZFIN:ZDB-GENE-030131-5836)
GO-CAM causal activity model. Organism: Danio rerio.

Annotated activities:
- pabpc1l has protein binding; input zar1 [physical interaction: PMID 27913641]